linifanib-resistant FLT3 mutants

Organism: Homo sapiens
Source: Reactome R-HSA-9702998

Parent pathway: Drug resistance of FLT3 mutants

Linifanib is a type I tyrosine kinase inhibitor with activity against a broad range of receptor tyrosine kinases including FLT3. This pathway describes FLT3 mutants that are resistant to inhibition by linifanib (Hernandez-Davies et al, 2011; Nguyen et al, 2017).
Evidence (PubMed): 21471285, 28077790

Steps:

1. linafinib-resistant FLT3 mutants don't bind linifanib
The following FLT3 mutants are resistant to linifanib-mediated inhibition:
FLT3 D835A (Nguyen et al, 2017)
FLT3 D835Y (Nguyen et al, 2017)
Failed reaction: it does not take place, and no products form. Normal inputs: ABT 869 [cytosol] + linifanib-resistant FLT3 mutants [plasma membrane]
Where:
  ABT 869 = linifanib [Guide to Pharmacology:5657]
  linifanib-resistant FLT3 mutants = any of FLT3 D835A dimer, FLT3 D835Y dimer
  FLT3 D835A dimer = complex of 2 FLT3 D835A
  FLT3 D835Y dimer = complex of 2 FLT3 D835Y
Evidence (PubMed): 21471285, 28077790

Participating genes (1): FLT3